MNXR202604: reaction in the MetaNetX namespace

Reaction: 5-hydroxymethyl-dUMP + NH4(+) = H(+) + 5-hydroxymethyl-dCMP + H2O
Mass and charge balanced.

The same reaction in each source database:
- Rhea 77175: 5-hydroxymethyl-dCMP + H2O + H(+) = 5-hydroxymethyl-dUMP + NH4(+)
